ribonucleoside-triphosphate reductase (formate)
EC 1.1.98.6
Class: Oxidoreductases > Acting on the CH-OH group of donors > With other, known, physiological acceptors
Systematic name: ribonucleoside-5'-triphosphate:formate 2'-oxidoreductase
Also called: nrdD (gene name); class III ribonucleoside-triphosphate reductase; anaerobic ribonucleotide reductase; anaerobic ribonucleoside-triphosphate reductase

## Reaction
* ribonucleoside 5'-triphosphate + formate = 2'-deoxyribonucleoside 5'-triphosphate + CO2 + H2O

## Reactions in KEGG
* Ribonucleoside triphosphate + Formate <=> Deoxynucleoside triphosphate + CO2 + H2O (R11592)
* GTP + Formate <=> dGTP + CO2 + H2O (R11633)
* ATP + Formate <=> dATP + CO2 + H2O (R11634)
* UTP + Formate <=> dUTP + CO2 + H2O (R11635)
* CTP + Formate <=> dCTP + CO2 + H2O (R11636)

## Substrates
* ribonucleoside 5'-triphosphate; formate

## Products
* 2'-deoxyribonucleoside 5'-triphosphate; CO2; H2O

## Pathways
* Purine metabolism (map00230)
* Pyrimidine metabolism (map00240)
* Metabolic pathways (map01100)

## Comment
* The enzyme, which is expressed in the bacterium Escherichia coli during anaerobic growth, contains an iron sulfur center. The active form of the enzyme contains an oxygen-sensitive glycyl (1-amino-2-oxoethan-1-yl) radical that is generated by the activating enzyme NrdG via chemistry involving S-adenosylmethionine (SAM) and a [4Fe-4S] cluster. The glycyl radical is involved in generation of a transient thiyl (sulfanyl) radical on a cysteine residue, which attacks the substrate, forming a ribonucleotide 3'-radical, followed by water loss to form a ketyl (alpha-oxoalkyl) radical. The ketyl radical gains an electron from a cysteine residue and a proton from formic acid, forming 3'-keto-deoxyribonucleotide and generating a thiosulfuranyl (1lambda4-disulfan-1-yl) radical bridge between methionine and cysteine residues. Oxidation of formate by the thiosulfuranyl radical results in the release of CO2 and regeneration of the thiyl radical. cf. EC 1.17.4.1, ribonucleoside-diphosphate reductase and EC 1.17.4.2, ribonucleoside-triphosphate reductase (thioredoxin).

## Orthologs
* Straboviridae anaerobic ribonucleoside-triphosphate reductase (nrdD, K26032)
* ribonucleoside-triphosphate reductase (formate) (nrdD, K21636): E. coli nrdD

## History
* EC 1.1.98.6 created 2017

## References
* Eliasson R et al. Characterization of components of the anaerobic ribonucleotide reductase system from Escherichia coli. J Biol Chem 267:25541-7 (1992) PMID:1460049
* Mulliez E et al. An iron-sulfur center and a free radical in the active anaerobic ribonucleotide reductase of Escherichia coli. J Biol Chem 268:2296-9 (1993) PMID:8381402
* Mulliez E et al. Formate is the hydrogen donor for the anaerobic ribonucleotide reductase from Escherichia coli. Proc Natl Acad Sci U S A 92:8759-62 (1995) PMID:7568012
* Ollagnier S et al. Activation of the anaerobic ribonucleotide reductase from Escherichia coli. The essential role of the iron-sulfur center for S-adenosylmethionine reduction. J Biol Chem 272:24216-23 (1997) PMID:9305874
* Wei Y et al. A chemically competent thiosulfuranyl radical on the Escherichia coli class III ribonucleotide reductase. J Am Chem Soc 136:9001-13 (2014) PMID:24827372
